RHEA:14073: hydroxyglutamate decarboxylase

Enzyme classification: EC 4.1.1.16, hydroxyglutamate decarboxylase
Equation: 3-hydroxy-L-glutamate + H(+) = 4-amino-3-hydroxybutanoate + CO2
Left side:
- 3-hydroxy-L-glutamate [3-hydroxy-L-glutamate(1−)]: CHEBI:32810; formula C5H8NO5, charge -1; SMILES [NH3+][C@H](C(=O)[O-])C(O)CC(=O)[O-]
- H(+) [hydron]: CHEBI:15378; formula H, charge 1; SMILES [H+]
Right side:
- 4-amino-3-hydroxybutanoate [γ-amino-β-hydroxybutyric acid zwitterion]: CHEBI:57630; formula C4H9NO3, charge 0; SMILES [NH3+]CC(O)CC(=O)[O-]
- CO2 [carbon dioxide]: CHEBI:16526; formula CO2, charge 0; SMILES O=C=O
Reaction SMILES (left to right): [NH3+][C@H](C(=O)[O-])C(O)CC(=O)[O-].[H+]>>[NH3+]CC(O)CC(=O)[O-].O=C=O
Status: approved, chemically balanced.
Gene Ontology function: GO:0047990 hydroxyglutamate decarboxylase activity
Cross-references: MetaCyc HYDROXYGLUTAMATE-DECARBOXYLASE-RXN; KEGG R04135

Literature: PMID:13044771
